Candidate Homo sapiens genes, from OCR of the figure and alias matching: SIRT3, PDC, SIRT5

Caption: 内皮细胞衰老与能量感应通路失衡Figure 3 Aging of endothelial cells and imbalance of energy sensing pathwaysRTK: Receptor tyrosine kinase; mTORC2: Mammalian target of rapamycin complex 2; PI3K: Phosphoinositide 3-kinase; Akt: Protein kinase B; PIP2: Phosphatidylinositol 4,5-bisphosphate; PIP3: Phosphatidylinositol (3,4,5)-trisphosphate; AMPK: Adenosine 5’-monophosphate (AMP)-activated protein kinase; FOXO: Forkhead box O; LKB1: Liver kinase B1; SIRT: Sirtuins; TCA: Tricarboxylic acid; NAD+: Oxidized nicotinamide adenine dinucleotide (oxidized form); NADH: Reduced nicotinamide adenine dinucleotide; LKB1: Liver kinase B1
Paper: 冠脉侧支循环的代谢调控机制研究进展. 灵萍 朱, et al. Zhong Nan Da Xue Xue Bao Yi Xue Ban. 2026 Apr 28;51(4). PMC13306136, F3
Pathway figure: 冠脉侧支循环的代谢调控机制研究进展
